Pathway figure: The malic enzyme metabolic switch
Paper: The genetic basis of alcoholism: multiple phenotypes, many genes, complex networks. Tatiana V Morozova, et al. Genome Biol. 2012;13(2):239-239. PMC3334563, F2
Candidate Homo sapiens genes, from OCR of the figure and alias matching: WDTC1

Caption: The malic enzyme metabolic switch. Malic enzyme mediates the conversion of malate to pyruvate, which is accompanied by the production of NADPH. NADPH is a necessary cofactor for the biosynthesis of fatty acids along with acetyl-CoA, generated by the metabolism of ethanol. The diagram highlights auxiliary pathways for the biosynthesis of fatty acids. Pyruvate carboxylase and malic enzyme mediate a cyclic metabolic pathway, which via the mitochondrial citrate and pyruvate transporters results in the transport of acetyl-CoA across the mitochondrial membrane and generation of cytosolic NADPH. An alternative metabolic pathway is the direct conversion of pyruvate into acetyl-CoA via the pyruvate dehydrogenase complex. This metabolic switch channels excess metabolic energy into the synthesis of fatty acids and contributes to the development of fatty liver syndrome during excessive alcohol consumption. Modified from [].
